MNXR187143: cysteinylglycine-S-conjugate dipeptidase

Reaction: (Z)-1-(L-cysteinylglycin-S-yl)-N-hydroxy-omega-(methylsulfanyl)hexan-1-imine (MNXM10376) + H2O (WATER) = (Z)-1-(L-cystein-S-yl)-N-hydroxy-omega-(methylsulfanyl)hexan-1-imine (MNXM12911) + glycine (MNXM29)
Mass and charge balanced.
Compounds:
- (Z)-1-(L-cysteinylglycin-S-yl)-N-hydroxy-omega-(methylsulfanyl)hexan-1-imine (MNXM10376; metacycM:CPD-12397), C12H23N3O4S2, charge 0, SMILES CSCCCCC/C(=N/O)SC[C@H]([NH3+])C(=O)NCC(=O)[O-]
- H2O (WATER; mnx:WATER), H2O, charge 0, SMILES [H]O[H]
- (Z)-1-(L-cystein-S-yl)-N-hydroxy-omega-(methylsulfanyl)hexan-1-imine (MNXM12911; metacycM:CPDQT-407), C10H20N2O3S2, charge 0, SMILES CSCCCCC/C(=N/O)SC[C@H]([NH3+])C(=O)[O-]
- glycine (MNXM29; chebi:57305), C2H5NO2, charge 0, SMILES [NH3+]CC(=O)[O-]
EC numbers: 3.4.13.23 (cysteinylglycine-S-conjugate dipeptidase)

The same reaction in each source database:
- MetaCyc RXN-19593: (Z)-1-(L-cysteinylglycin-S-yl)-N-hydroxy-omega-(methylsulfanyl)hexan-1-imine + H2O => (Z)-1-(L-cystein-S-yl)-N-hydroxy-omega-(methylsulfanyl)hexan-1-imine + glycine
- ModelSEED rxn46896: H2O + 6-methylthiohexylhydroximoyl-cysteinylglycine = Glycine + S-6-methylthiohexylhydroximoyl-L-cysteine
